Candidate Homo sapiens genes, from OCR of the figure and alias matching: IDH1, IDH2, MTOR

Caption: Novel agents and pathways under investigation in MDS. Epigenetic modulators including HMA, HDACis, BET inhibitors, and LSD1i affect chromatin structure and transcription; immune checkpoint inhibition with a variety of monoclonal antibodies targeting the PD-1/PDL1 interaction, or CTLA-4 and its corresponding ligand facilitate antigen (MHC) recognition by T-cell receptors; IDH1/2 inhibition affects the mutant enzyme within mitochondria, splicing modulation acts preferentially on cells harboring mutations in splicing factors (splice mut); kinase inhibitors downregulate key signaling pathways including the RAS/MAPK and the PI3-K/AKT/m-TOR pathway.
Paper: Incorporating novel approaches in the management of MDS beyond conventional hypomethylating agents. Olatoyosi Odenike. Hematology Am Soc Hematol Educ Program. 2017 Dec 8;2017(1):460-469. PMC6142530, Figure 1
Pathway figure: Novel agents and pathways under investigation in MDS
